Curated chemical-gene interactions, Comparative Toxicogenomics Database
Organism: Homo sapiens

The compound results in increased expression of protein:
- ADIPOQ (PMID 17932317)

The compound results in decreased expression of protein:
- SERPINE1 (PMID 17932317)

Interactions in context:
- CYP2C9 gene polymorphism affects the susceptibility to the compound (PMID 19715737)

Compound: Sulfonylurea Compounds (MeSH D013453)
